MNXR205494: reaction in the MetaNetX namespace

Reaction: NADH + 3-oxo-(11Z)-eicosenoyl-CoA + 5 H(+) = 3-Hydroxyicos-11-enoyl-CoA + NAD(+)
Mass and charge balanced.
Compounds:
- NADH (MNXM10; chebi:57945), C21H27N7O14P2, charge -2, SMILES NC(=O)C1=CN([C@@H]2O[C@H](COP(=O)([O-])OP(=O)([O-])OC[C@H]3O[C@@H](N4C=NC5=C4N=CN=C5N)[C@H](O)[C@@H]3O)[C@@H](O)[C@H]2O)C=CC1
- 3-oxo-(11Z)-eicosenoyl-CoA (MNXM163188; chebi:74011), C41H66N7O18P3S, charge -4, SMILES CCCCCCCC/C=C\CCCCCCCC(=O)CC(=O)SCCNC(=O)CCNC(=O)[C@H](O)C(C)(C)COP(=O)([O-])OP(=O)([O-])OC[C@H]1O[C@@H](N2C=NC3=C2N=CN=C3N)[C@H](O)[C@@H]1OP(=O)([O-])[O-]
- H(+) (MNXM1; mnx:PROTON), H, charge 1, SMILES [H+]
- 3-Hydroxyicos-11-enoyl-CoA (MNXM1554444; hmdb:HMDB0301349), C41H72N7O18P3S, charge 0, SMILES CCCCCCCCC=CCCCCCCCC(O)CC(=O)SCCNC(=O)CCNC(=O)C(O)C(C)(C)COP(=O)(O)OP(=O)(O)OCC1OC(N2C=NC3=C(N)N=CN=C32)C(O)C1OP(=O)(O)O
- NAD(+) (MNXM8; chebi:57540), C21H26N7O14P2, charge -1, SMILES NC(=O)C1=CC=C[N+]([C@@H]2O[C@H](COP(=O)([O-])OP(=O)([O-])OC[C@H]3O[C@@H](N4C=NC5=C4N=CN=C5N)[C@H](O)[C@@H]3O)[C@@H](O)[C@H]2O)=C1

The same reaction in each source database:
- VMH HMR_3224: Nicotinamide adenine dinucleotide + 3(S)-hydroxy-11-cis-eicosenoyl-CoA => h + Nicotinamide adenine dinucleotide - reduced + 3-oxo-11-cis-eicosenoyl-CoA
- VMH HMR_3340: Nicotinamide adenine dinucleotide + 3(S)-hydroxy-11-cis-eicosenoyl-CoA => h + Nicotinamide adenine dinucleotide - reduced + 3-oxo-11-cis-eicosenoyl-CoA
